Prostaglandins E
organism not stated, Comparative Toxicogenomics Database, MeSH D011458

Interactions in context:
- KNG1 results in increased chemical synthesis of Prostaglandins E (PMID 2128375)
- TP53 protein results in increased secretion of Prostaglandins E (PMID 18703674)
